Organism: Homo sapiens

Regulation collected from pathway and interaction resources:
1. Signalling regulators without a cited paper, each inhibits [this gene product]: CD14, IL10 [Wang]
2. Signalling regulators without a cited paper, each activates [this gene product]: TNF [Wang]
3. FOXP3 (Forkhead box protein P3) regulates transcription of [this gene product] [HTRIdb; PMID 20554955]
4. Binding partners, no direction known: TLR4 [Cui2007, Wang]

Intercellular roles and location: intracellular, intracellular intercellular related

Target: IRF6
Identifier: O14896
Protein name: Interferon regulatory factor 6